Pyridoxal 5'-phosphate salvage in Sodalis glossinidius (strain morsitans)

Class: Cofactor metabolism

Sub-pathway: pyridoxal 5'-phosphate from pyridoxamine 5'-phosphate
Step 1 of 1: Pyridoxine/pyridoxamine 5'-phosphate oxidase, gene pdxH (SG1447), UniProt Q2NT03, EC 1.4.3.5
  pyridoxamine 5'-phosphate + O2 + H2O = pyridoxal 5'-phosphate + H2O2 + NH4(+) [RHEA:15817]
  pyridoxine 5'-phosphate + O2 = pyridoxal 5'-phosphate + H2O2 [RHEA:15149]
  Cofactors: FMN
  Evidence for the pathway: by sequence model

Sub-pathway: pyridoxal 5'-phosphate from pyridoxine 5'-phosphate
Step 1 of 1: Pyridoxine/pyridoxamine 5'-phosphate oxidase, gene pdxH (SG1447), UniProt Q2NT03, EC 1.4.3.5
  pyridoxamine 5'-phosphate + O2 + H2O = pyridoxal 5'-phosphate + H2O2 + NH4(+) [RHEA:15817]
  pyridoxine 5'-phosphate + O2 = pyridoxal 5'-phosphate + H2O2 [RHEA:15149]
  Cofactors: FMN
  Evidence for the pathway: by sequence model
